Organism: Tolumonas auensis DSM 9187
Source: RegPrecise 3
Regulator type: Transcription factor
Regulation mode: repressor (activator)
Size: 12 genes in 6 operons
Method: comparative genomics reconstruction; positions are relative to the first gene's start codon

Regulated operons:
- ldhA. Site: GTGTAATTTTACTACAT at -38 (score 4.6). Genes: ldhA (Tola_1538): D-lactate dehydrogenase (EC 1.1.1.28).
- mglB-mglA-mglC. Site: TTGTAATTTAACATCAG at -272 (score 4.7). Genes: mglB (Tola_2639): Galactose/methyl galactoside ABC transport system, D-galactose-binding periplasmic protein MglB (TC 3.A.1.2.3); mglA (Tola_2638): Galactose/methyl galactoside ABC transport system, ATP-binding protein MglA (EC 3.6.3.17); mglC (Tola_2637): Galactoside transport system permease protein mglC (TC 3.A.1.2.3).
- focA-pflB-pflA. Site: ATGTAATAAAATTACAT at -108 (score 5.1). Genes: focA (Tola_0882): Formate efflux transporter (TC 2.A.44 family); pflB (Tola_0881): Pyruvate formate-lyase (EC 2.3.1.54); pflA (Tola_0880): Pyruvate formate-lyase activating enzyme (EC 1.97.1.4).
- pykA. Site: CTGTAATGTTCCTACAA at -113 (score 4.2). Genes: pykA (Tola_1019): Pyruvate kinase (EC 2.7.1.40).
- grcA. Site: TTGTAGTAAATTTACAA at -269 (score 5). Genes: grcA (Tola_0894): Autonomous glycyl radical cofactor.
- ptsH-ptsI-crr. Site: TCGTTGTCATACTACAA at -104 (score 4.2). Genes: ptsH (Tola_0626): Phosphocarrier protein of PTS system; ptsI (Tola_0625): Phosphoenolpyruvate-protein phosphotransferase of PTS system (EC 2.7.3.9); crr (Tola_0624): PTS system, glucose-specific IIA component (EC 2.7.1.69).

Regulon: HexR regulon
Biological process: Central carbohydrate metabolism
Effector: 2-keto-3-deoxy-6-phosphogluconate
Regulator family: RpiR
Regulator locus tag: Tola_1020
Regulog: HexR - Psychromonadaceae/Aeromonadales
